6-methoxyflavone
Homo sapiens, Comparative Toxicogenomics Database, MeSH C000593132

6-methoxyflavone results in decreased expression of mRNA:
- APAF1, CASP9, EIF2AK3, FAS, TNFRSF1A, TRAF2 (PMID 35400257)
- CCNA2, CDK2 (PMID 35246013)

6-methoxyflavone results in increased expression of mRNA:
- CCND1, CCNE1, CDK6, CDKN1A (PMID 35246013)
- ATF4, CASP3, DDIT3 (PMID 35400257)

6-methoxyflavone results in increased expression of protein:
- CCND1, CCNE1, CDK6, CDKN1A (PMID 35246013)
- ATF4, DDIT3 (PMID 35400257)

6-methoxyflavone results in decreased expression of protein:
- CCNA2, CDK2 (PMID 35246013)

Interactions in context:
- GSK2656157 inhibits the reaction [6-methoxyflavone results in increased expression of DDIT3 protein] (PMID 35400257)
- 6-methoxyflavone results in decreased expression of and results in increased phosphorylation of EIF2AK3 protein (PMID 35400257)
- GSK2656157 inhibits the reaction [6-methoxyflavone results in increased phosphorylation of EIF2AK3 protein] (PMID 35400257)
- 6-methoxyflavone results in increased expression of and results in increased phosphorylation of EIF2S1 protein (PMID 35400257)
- GSK2656157 inhibits the reaction [6-methoxyflavone results in increased phosphorylation of EIF2S1 protein] (PMID 35400257)
- 6-methoxyflavone promotes the reaction [gamma-Aminobutyric Acid results in increased activity of [GABRA1 protein binds to GABRB2 protein]] (PMID 24078264)
- 6-methoxyflavone promotes the reaction [gamma-Aminobutyric Acid results in increased activity of [GABRA1 protein binds to GABRB2 protein binds to GABRG2 protein]] (PMID 24078264)
- 6-methoxyflavone promotes the reaction [gamma-Aminobutyric Acid results in increased activity of [GABRA2 protein binds to GABRB2 protein binds to GABRG2 protein]] (PMID 24078264)
- 6-methoxyflavone promotes the reaction [gamma-Aminobutyric Acid results in increased activity of GABRR1 protein] (PMID 24078264)
- 6-methoxyflavone promotes the reaction [gamma-Aminobutyric Acid results in increased activity of GABRR1 protein mutant form] (PMID 24078264)

Effects on cell and tissue processes:
- 6-methoxyflavone results in increased apoptotic process, in HeLa Cells (PMID 35400257)
- 6-methoxyflavone results in decreased cellular metabolic process, in HeLa Cells (PMID 35246013, 35400257)
- 6-methoxyflavone results in decreased cellular metabolic process, in HaCaT Cells (PMID 35400257)
- 6-methoxyflavone results in decreased cellular metabolic process, in Cervix Uteri, Cell Line, Tumor (PMID 35400257)
- [6-methoxyflavone affects mitotic cell cycle process] which results in decreased G2/M transition of mitotic cell cycle, in HeLa Cells (PMID 35246013)
- 6-methoxyflavone affects mitotic cell cycle process, in HeLa Cells (PMID 35246013)
- [6-methoxyflavone affects mitotic cell cycle process] which results in increased mitotic S phase, in HeLa Cells (PMID 35246013)
